ACACB
Type: protein
Organism: Homo sapiens
Identifier: O00763
Protein name: Acetyl-CoA carboxylase 2

Curated causal relations that act on it:
1. MID1IP1 (Mid1-interacting protein 1) up-regulates the activity of ACACB by binding.
  Evidence (PMID 20952656; Cricetulus griseus): Recently, we reported the discovery that MIG12, a 183 amino acid protein, binds to ACC1 and ACC2, which induces polymerization and subsequently increases the enzymatic activity of the protein
2. TFEB (Transcription factor EB) increases the expression of ACACB by transcriptional regulation (indirect).
  Evidence (PMID 33176151): Among the differentially expressed genes, we detected upregulation of known targets in TFEB-WT and TFEB-nuc cells (Figure 2B; Tables S1 and S2), including genes functioning in lysosomal and autophagy pathways Using quantitative PCR (qPCR), we validated expression patterns observed by RNA sequencing for selected genes (CTSD, SQSTM1, MCOLN1, IL33, FAP, GPNMB, IFI30, FOLR1, and G0S2)
3. TRIB3 (Tribbles homolog 3) destabilizes ACACB by binding.
  Evidence (PMID 16794074; Homo sapiens, HEK-293 cell): TRB3 appears to inhibit ACC activity by functioning as an adaptor for COP1. Taken together, these results suggest that TRB3 may promote loss of fat by mediating the COP1-dependent ubiquitination and inactivation of ACC. Taking these results together, we propose that TRB3 may protect against diet-induced obesity by stimulating fatty acid oxidation in adipose during fasting through the COP1-mediated ubiquitination and degradation of ACC (Fig. 4D).
4. PRKAA2 (5'-AMP-activated protein kinase catalytic subunit alpha-2) down-regulates the activity of ACACB by phosphorylation at Ser222 (PTMRPSMsGLHLVKR).
  Evidence (PMID 9148944; Homo sapiens): The results suggest that the decrease in ACC activity during muscle contraction is caused by an increase in its phosphorylation, most probably due, at least in part, to activation of the alpha2 isoform of AMPK.
  Evidence (PMID 14613924; Homo sapiens): ACCβ(Ser221) is a known target for AMPK in human skeletal muscle
5. COP1 (E3 ubiquitin-protein ligase COP1) destabilizes ACACB by ubiquitination.
  Evidence (PMID 16794074; Homo sapiens, HEK-293 cell): TRB3 appears to inhibit ACC activity by functioning as an adaptor for COP1. Taken together, these results suggest that TRB3 may promote loss of fat by mediating the COP1-dependent ubiquitination and inactivation of ACC. Taking these results together, we propose that TRB3 may protect against diet-induced obesity by stimulating fatty acid oxidation in adipose during fasting through the COP1-mediated ubiquitination and degradation of ACC (Fig. 4D).